pyrogallol hydroxytransferase (EC 1.97.1.2): catalytic mechanism

The Mo enzyme pyrogallol-phloroglucinol transhydroxylase (TH) from the anaerobic microorganism Pelobacter acidigallici catalyses the conversion of pyrogallol to phloroglucinol. Such trihydroxybenzenes and their derivatives represent important building blocks of plant polymers. The overall reaction appears as transfer of the 2-hydroxy group of 1,2,3,5-tetrahydroxybenzene to the C5 position of pyrogallol (systematic name 1,2,3-trihydroxybenzene). This converts pyrogallol into 1,2,3,5-tetrahydroxybenzene, and 1,2,3,5-tetrahydroxybenzene into phloroglucinol (systematic name 1,3,5-trihydroxybenzene). Therefore, the net reaction consumes no 1,2,3,5-tetrahydroxybenzene. TH is cytoplasmic and consists of a large alpha subunit and a small beta subunit. The beta subunit contains several Fe-S clusters, which have no known function and may be evolutionary relics. This subunit also has a fibronectin-like domain which can be used for membrane association. The alpha subunit contain the Mo-binding site (with Mo coordinated to two molybdopterin guanine dinucleotide (MGD) cofactors) and the catalytic active site. Like other members of the DMSO-reducing enzyme family, Mo cycles between +4 and +6 oxidation states for catalytic activity.
Reference protein: Pyrogallol hydroxytransferase large subunit, athL (P80563) of Pelobacter acidigallici
Reaction: 1,2,3,5-tetrahydroxybenzene (CHEBI:16746) + pyrogallol (CHEBI:16164) => phloroglucinol (CHEBI:16204) + 1,2,3,5-tetrahydroxybenzene (CHEBI:16746)

Mechanism proposal 1 (rating 3 of 3): His 144 deprotonates pyrogallol at the O1-hydroxy group. The deprotonated oxygen atom bonds to Mo(VI). Mo(VI) oxidises the enol tautomer of pyrogallol to the orthoquinone form, getting reduced to Mo(IV). The C1 proton is transferred to Asp 174. Tyr 404 deprotonates O2 of 1,2,3,5-tetrahydroxybenzene. The deprotonated O2 attacks C5 of pyrogallol in a nucleophilic manner. This creates a diphenylether bridging bond between the two substrates; the pyrogallol C1 carbonyl deprotonates His 144 to regenerate the C1 hydroxy group. The C5 pyrogallol proton is removed (base not specified, possibly solvent) leading to regeneration of pyrogallol aromaticity and an enolate negative charge on the C2 oxygen of pyrogallol. The C5 hydroxy group of tetrahydroxybenzene is deprotonated (base not specified), converting it to the carbonyl and leading to C2 protonation and loss of aromaticity. The pyrogallol enolate collapses, leading to cleavage of the bridging phenylether bond. The bridging oxygen atom remains on pyrogallol (now a tetrahydroxybenzene quinone) as a carbonyl. Protonation of O5 of the (former) tetrahydroxybenzene means that it is now fully converted to phloroglucinol and is released. The pyrogallol quinone is reduced by Mo(IV) to the product, 1,2,3,5-tetrahydroxybenzene. These steps are not outlined in the literature. O5 is inferred to be protonated by Tyr 404, and O2 by Asp 174.
Step 1. His144 deprotonates the pyrogallol substrate at the C3-OH position, the activated substrate then attacks the molybdenum cofactor in a nucleophilic substitution, resulting in the loss of a water molecule from the Mo(VI) coordination sphere.
Step 2. Asp174 deprotonates the bound intermediate at the C2-OH position, resulting in a isomerisation to form the diquinone form of the substrate, and a two electron reduction of the molybdenum cofactor resulting in an Mo(IV) oxidation state.
Step 3. Tyr404 deprotonates the second substrate (1,2,3,5-tetrahydroxybenzene) at the C2-OH position.
Step 4. The activated 1,2,3,5-tetrahydroxybenzene then attacks the Mo-coordinated intermediate in a nucleophilic addition, which is reprotonated from His144 at the C2=O position.
Step 5. Water deprotonates the C5 position of the original substrate, resulting in double bond isomerisation.
Step 6. Water deprotonates the C5 hydroxyl of the original 1,2,3,5-tetrahydroxybenzene molecule, resulting in double bond isomerisations that lead to the protonation of the C2 position of the original 1,2,3,5-tetrahydroxybenzene molecule from water.
Step 7. The negatively charged oxygen at the 2 position of the original pyrogallol substrate initiates an elimination reaction which produces the diquinone form of 1,2,3,5-tetrahydroxybenzene (this is the molecule that was pyrogallol) and the product phloroglucinol from the molecule that was 1,2,3,5-tetrahydroxybenzene
Step 8. Mo(IV) donates a single electron into the bound quinone, resulting in the protonation of the ketone group at the 2 position from Asp174.
Step 9. Mo(V) donates a second electron to the bound quinone, causing the ketone at the 5 position to protonate from Tyr404. The 1,2,3,5-tetrahydroxybenzene is displaced from the molybdenum's coordination sphere by water.
Chemical components: unimolecular elimination by the conjugate base, intermediate collapse, assisted keto-enol tautomerisation, radical termination, intermediate terminated, inferred reaction step, electron transfer, cofactor used, intermediate formation, decoordination from a metal ion, proton transfer, bimolecular nucleophilic addition, native state of cofactor regenerated, overall product formed, bimolecular nucleophilic substitution, coordination to a metal ion, redox reaction, overall reactant used, native state of enzyme regenerated
References: Mechanistic aspects of molybdenum-containing enzymes (PMID:10189201); Crystal structure of pyrogallol-phloroglucinol transhydroxylase, an Mo enzyme capable of intermolecular hydroxyl transfer between phenols (PMID:15284442); Investigation of the mechanism of action of pyrogallol-phloroglucinol transhydroxylase by using putative intermediates. (PMID:17201004)

Mechanism proposal 2 (rating 1 of 3): This proposal follows a mechanism which goes via an "Umpolung" of the hydroxyl group by the molybdenum cofactor. This includes an electrophilic substitution by the Mo-oxo group which occurs at position 5 of pyrogallol. In a series of proton transfers to and from the surrounding solvent to oxygen groups on C2 and C5; a hydroxyl group originating from the Mo-oxo group is added onto the C5 carbon and the hydroxyl group on C2 is removed to produce the final product of phloroglucinol.
Step 1. A proton from the C2 hydroxyl is lost to the solution which results in the movement of electrons through double bond arrangements around the aromatic ring. The by electrophilic addition the C4-C5 bond accepts the Mo-oxo group.
Step 2. The C5 hydrogen is released which results in the rearrangement of double bonds which feed electrons to the C2 oxygen which then accepts a proton from the surrounding solvent.
Step 3. The Mo coordinated oxygen accepts a proton which results in the decoordination from the metal ion.
Step 4. The pyrogallol intermediate loses 2 electrons resulting in forming 2 keto groups on the C2 and C5 carbon. Meanwhile the molybdenum ion accepts 2 electrons thus going from Mo(VI) to Mo (IV). Also the intermediate substrate rotates in the active site so that the C2 hydroxyl can now interact with the cofactor.
Step 5. Mo(IV) coordinates to the oxygen at C2 via the lone pair of electrons it gained in the previous step. This results in a series of electron transfers around the aromatic ring to the C5 oxygen which will then accept a proton
Step 6. The C5 hydroxyl releases a proton and transfer electrons back round the aromatic ring where the C2-C3 double bond will accept a proton from the solvent.
Step 7. The coordinate bond between the substrate and Molybdenum breaks which results in the cleavage of the C2 hydroxyl group and the transfer of electrons around the aromatic ring to the C5 oxygen which will then accept a proton producing phloroglucinol.
Chemical components: enzyme-substrate complex formation, inferred reaction step, overall product formed, hydride transfer, bimolecular electrophilic addition, enzyme-substrate complex cleavage, decoordination from a metal ion, electron transfer, intermediate collapse, coordination to a metal ion, overall reactant used, intermediate formation, proton transfer, aromatic unimolecular elimination by the conjugate base
References: Mechanistic aspects of molybdenum-containing enzymes (PMID:10189201); Crystal structure of pyrogallol-phloroglucinol transhydroxylase, an Mo enzyme capable of intermolecular hydroxyl transfer between phenols (PMID:15284442)

Mechanism proposal 3 (rating 1 of 3): This mechanism illustrates a transhydroxylase reaction via `Umpolung' of the substrate by oxidation to an ortho-quinone and nucleophilic hydroxylation by a molybdenum-coordinated OH group. Firstly Pyrogallol converts the C2 and C3 hydroxyls into ketone groups. Then the Molybdenum coordinated OH attacks the C5 carbon which results in the feeding of electrons to the C3 O which will accept a proton. Next C5 carbon is deprotonated and this results in another rearrangemnt of double bonds and the feeding of electrons to the C2 O which will also accept a proton. The C5 hydroxyl will then decoordinate from the Molybdenum ion and the tetrahydroxybenzene intermediate that has been formed will rotate 180 degrees in the active site and will react in the reverse way than before which is characteristic of an "Umpolung" mechanism.
Step 1. Pyrogallol converts itself to 3-Hydroxy-o-benzochinon by deprotonating the C2 hydroxyl which then eliminates the hydride on the C3 hydroxyl.
Step 2. The hydroxyl group coordinated to Mo nucleophilically attacks C5 which results in the rearrangement of electrons in the aromatic ring and as a result the C3 oxygen can accept a proton.
Step 3. C5 is deprotonated which results in another rearrangement of double bonds and as a result the C2 oxygen accepts a proton from the surrounding solvent.
Step 4. The C5 hydroxyl decoordinates from the Molybdenum ion.
Step 5. The tetrahydroxybenzene intermediate will turn 180 degrees at the active site and react with the molybdenum centre in a reverse way as described in the first half of the cycle
Step 6. The C3 hydroxyl coordinates to the Molybdenum ion.
Step 7. The C5 hyrdroxyl releases a proton to the surrounding solution which results 9n the ffeeding of electrons around the aromati ring where then the double bond between C1 and C2 accepts a proton from the solvent.
Step 8. The C2 hydroxyl is cleaved from the aromatic ring and the electrons are fed back round the ring to the C5 oxygen which then accepts a proton from the surrounding solvent.
Chemical components: bimolecular nucleophilic addition, native state of cofactor regenerated, overall product formed, hydride transfer, decoordination from a metal ion, intermediate collapse, aromatic bimolecular electrophilic addition, cofactor used, coordination to a metal ion, overall reactant used, intermediate formation, proton transfer, aromatic unimolecular elimination by the conjugate base
References: Crystal structure of pyrogallol-phloroglucinol transhydroxylase, an Mo enzyme capable of intermolecular hydroxyl transfer between phenols (PMID:15284442); Mechanistic aspects of molybdenum-containing enzymes (PMID:10189201)

Catalytic residues:
- His144 (His144 in PDB 4v4e chain A): electrostatic stabiliser, hydrogen bond acceptor, hydrogen bond donor, proton acceptor, proton donor
- Tyr404 (Tyr404 in PDB 4v4e chain A): electrostatic stabiliser, hydrogen bond acceptor, hydrogen bond donor, proton acceptor, proton donor
- Asp174 (Asp174 in PDB 4v4e chain A): electrostatic stabiliser, hydrogen bond acceptor, hydrogen bond donor, proton acceptor, proton donor
